iCstr1197FB23 (BioModels MODEL2304270003): Exchange and demand reactions
Organism: Corynebacterium striatum
213 reactions.

Boundary reactions, default, leaves the system: 4-Hydroxy-benzyl alcohol; Aminoacetaldehyde; S-Adenosyl-4-methylthio-2-oxobutanoate; Heme O C49H56FeN4O5; 4-hydroxy-5-methyl-3(2H)-furanone; Lipoate (protein bound); Siroheme C42H36FeN4O16.
Boundary reactions, default, both ways: 1,2-Diacyl-sn-glycerol (dihexadecanoyl, n-C16:0); 1,2-Diacyl-sn-glycerol (dioctadecanoyl, n-C18:0); 1 Acyl sn glycerol hexadecanoate; 1 Acyl sn glycerol octadecanoate; 1 Acyl sn glycerol nC181d9; 1 Acyl sn glycerol nC182d9d12; 3-(3-hydroxy-phenyl)propionate; 3-Methylbutanoic acid; 4-Aminobutanoate; 4-aminobenzoyl-glutamate; 4-Amino-5-hydroxymethyl-2-methylpyrimidine; 4-Hydroxyphenylacetate; 5-Dehydro-D-gluconate; 5'-deoxyribose; L-alanine-D-glutamate-meso-2,6-diaminoheptanedioate-D-alanine; L-alanine-L-glutamate; 4-aminobenzoate-glutamate; L-Arabinitol; Acetate; Acetaldehyde; N-Acetyl-D-glucosamine; R Acetoin; Acetyl-cystine-bimane; Beta-Alanine; Ala L asp L; Ala L glu L; Ala-L-Thr-L; D-Alanine; L-Alanine; Ala-Gln; Ala-His; Ala-Leu; L-alanylglycine; L alaninylhistidine; L alaninylthreonine; L alaninyltryptophan; N-Acetyl-D-glucosamine(anhydrous)N-Acetylmuramic acid; Arbutin 6-phosphate; Arbutin; L-Arginine; L-Asparagine; Arsenite; L-Aspartate; Bimane; Biotin; Butyrate (n-C4:0); Calcium; Cys Gly; Choline; Citrate; Chloride; Carboxymycobactin T (R=8 carbon, final carbon is carboxyl group); CO2; Co2+; 4-Cresol; Copper; Cu+; Hydrogen cyanide; L-Cysteine; 1 2 Diacyl sn glycerol nC181d9; 1 2 Diacyl sn glycerol nC182d9d12; Decanoate (n-C10:0); Dodecanoate (n-C12:0); Deoxyribose; Enterochelin; Fe2+; Iron (Fe3+); Ferrypyoverdine P putida KT2440 specific; Fe-enterobactin; Formate; D-Fructose; Fumarate; Sn-Glycero-3-phosphoethanolamine; D-Galactose; D-Glucosamine; D-Glucose; D-Gluconate; D-Glucuronate; L-Glutamine; L-Glutamate; Gly asn L; Gly asp L; Glycine; Gly-Gln; Gly glu L; Gly-Leu; Gly-Met; Gly pro L; Gly-Tyr; D-Glyceraldehyde; Glycine betaine; Glycerol 3-phosphate; Glycerol; Glycolate; L glycinylglutamine; L glycinylglutamate; Glycylglycine; Glycine-glycine-glutamine tripeptide; L Glycinylmethionine; Glycylphenylalanine; L glycinylserine; Reduced glutathione; Guanine; Hydrogen peroxide; H2O; Hydrogen sulfide; H+; Hexadecanoate (n-C16:0); Hexadecenoate (n-C16:1); L-Histidine; L histidinylglycine; L histidinylhistidine; Hexanoate (n-C6:0); Hypoxanthine; L-Isoleucine; Indole 3 acetate; Myo-Inositol; Iron bound extracellular staphyloferrin A; Iron bound extracellular staphyloferrin B; Potassium; D-Lactate; L-Lactate; Lactose; L-Leucine; Leucylleucine; Lipoate; Linoleic acid (all cis C18:2) n-6; L-Lysine; Lysine-glutamine-glycine tripeptide; L-Malate; Maltose; Maltoheptaose; D-Mannose; Melibiose; Met L ala L C8H16N2O3S; D-Methionine; L-Methionine; L-methionine-R-sulfoxide; L-Methionine Sulfoxide; Magnesium; Manganese; D-Mannitol 1-phosphate; D-Mannitol; Molybdate; Nitrous oxide; Ammonium; Nitrite; Nitrate; Nitric oxide; O2.
Boundary reactions, default, both ways: Octadecanoate (n-C18:0); Octadecenoate (n-C18:1); Octanoate (n-C8:0); L-Ornithine; Phenethylamine; L-Phenylalanine; Protoheme C34H30FeN4O4; Phosphate; Pimelate; (R)-Pantothenate; Propionate (n-C3:0); Propanoyl phosphate; L-Proline; L-Prolinylglycine; Proline-histidine-glutamine tripeptide; Putrescine; Pyoverdine P putida specific; Pyruvate; Raffinose; D-Ribose; Sulfur; Salmochelin-S4; Salmochelin-S4-Fe-III; D-Sorbitol; D-Serine; L-Serine; Serine-glutamine-glycine tripeptide; Shikimate; Sulfite; Sulfate; Staphyloferrin A; Staphyloferrin B; Succinate; Sucrose; Triacylglycerol hexadecanoate; Triacylglycerol octadecanoate; Triacylglycerol nC181d9; Triacylglycerol nC182d9d12; Taurine; Thiocyanate; Thiamin; L-Threonine; Thymine; Trehalose; L-Tryptophan; Thiosulfate; Tetradecenoate (n-C14:1); L-Tyrosine; Uracil; Urea; L-Valine; D-Xylose; Zinc; Sodium; Nickel; 3,4-Dihydroxybenzoate / Protocatechuic acid.